# Spermidine Biosynthesis I

Organism: Pseudomonas aeruginosa PAO1
Source: PAMDB

## Proteins
polyamine transport protein (spuD, PA0300); S-adenosylmethionine decarboxylase proenzyme (speD, PA0654); Spermidine/putrescine import ATP-binding protein PotA (potA, PA3607)

## Metabolites
Adenosine diphosphate; Putrescine; Phosphate; Carbon dioxide; Water; Hydrogen Ion; Adenosine triphosphate; 5'-Methylthioadenosine; S-Adenosylmethionine; Spermidine